MNXR118144: seychellene synthase

Reaction: diphosphate + seychellene = (2E,6E)-farnesyl diphosphate
Mass and charge balanced.
Compounds:
- diphosphate (MNXM11; chebi:33019), HO7P2, charge -3, SMILES [H]OP(=O)([O-])OP(=O)([O-])[O-]
- seychellene (MNXM98930; metacycM:CPD-14510), C15H24, charge 0, SMILES C=C1C2CCC3(C)C(C2)C(C)CCC13C
- (2E,6E)-farnesyl diphosphate (MNXM1363833; chebi:175763), C15H25O7P2, charge -3, SMILES CC(C)=CCC/C(C)=C/CC/C(C)=C/COP(=O)([O-])OP(=O)([O-])[O-]
EC numbers: 4.2.3

The same reaction in each source database:
- MetaCyc RXN-13522 (seychellene synthase): (2E,6E)-farnesyl diphosphate => seychellene + diphosphate
- ModelSEED rxn42026 (seychellene synthase): Farnesyldiphosphate = PPi + H+ + seychellene
